# chromodomain-helicase-DNA-binding protein 4
KEGG ortholog K11643
Symbol: CHD4, MI2B
EC: 5.6.2.-

Pathways:
- ATP-dependent chromatin remodeling (map03082)
- Human papillomavirus infection (map05165)
- Viral carcinogenesis (map05203)

Diseases:
- Sifrim-Hitz-Weiss syndrome (H02328)
- Neurodevelopmental disorder with macrocephaly (H02616)

Functional classification:
- KEGG Orthology (KO) > Brite Hierarchies > Protein families: genetic information processing > Chromosome and associated proteins
- Chromosome and associated proteins > Eukaryotic type > Heterochromatin formation proteins > Other heterochromatin formation proteins
- Chromosome and associated proteins > Eukaryotic type > Chromatin remodeling factors > NuRD complex

Genes in model organisms:
- Homo sapiens (human): CHD4
- Mus musculus (house mouse): Chd4
- Drosophila melanogaster (fruit fly): Mi-2, Chd3
- Caenorhabditis elegans (nematode): let-418, chd-3
- Arabidopsis thaliana (thale cress): PKL
- Rattus norvegicus (rat): Chd4
- Danio rerio (zebrafish): chd4a, chd4b
- Oryza sativa japonica (Japanese rice): 4324846, 9268973

Cross-references:
- GO: 0003678

References:
- Marfella CG and Imbalzano AN. The Chd family of chromatin remodelers. Mutat Res 618:30-40 (2007) doi:10.1016/j.mrfmmm.2006.07.012
- Seelig HP et al. The major dermatomyositis-specific Mi-2 autoantigen is a presumed helicase involved in transcriptional activation. Arthritis Rheum 38:1389-99 (1995) PMID:7575689
